Ortholog: membrane fusion protein, multidrug efflux system
KEGG ortholog K18298
Symbol: mexE

Modules:
  Multidrug resistance, efflux pump MexEF-OprN (M00641)

Functional classification:
  KEGG Orthology (KO) > Brite Hierarchies > Protein families: signaling and cellular processes > Transporters
  KEGG Orthology (KO) > Brite Hierarchies > Protein families: signaling and cellular processes > Antimicrobial resistance genes
  Transporters > Other transporters > Accessory factors involved in transport
  Antimicrobial resistance genes > Gene sets > Multipdrug resistance modules > Multidrug resistance, efflux pump MexEF-OprN

Genes in model organisms:
  Pseudomonas aeruginosa PAO1: mexE

Cross-references:
  COG: COG0845
  TC: 8.A.1

References:
  Tian ZX et al. MexT modulates virulence determinants in Pseudomonas aeruginosa independent of the MexEF-OprN efflux pump. Microb Pathog 47:237-41 (2009) PMID:19683048
  Depardieu F et al. Modes and modulations of antibiotic resistance gene expression. Clin Microbiol Rev 20:79-114 (2007) PMID:17223624
